Vepugratinib (USAN)
KEGG drug D13203

[Properties]
* Formula: C23H22ClFN8O2
* Exact mass: 496.1538
* Mol weight: 496.92

[Efficacy]
* Antineoplastic, Receptor tyrosine kinase inhibitor

[Targets]
* FGFR3 (CD333)

[Pathways of the targets]
* Ras signaling pathway (hsa04014)
* PI3K-Akt signaling pathway (hsa04151)
* Pathways in cancer (hsa05200)

[Class]
* Antineoplastic
* DG01918  Tyrosine kinase inhibitor
* DG01917  Receptor tyrosine kinase inhibitor

[Classification]
* Drug groups > Antineoplastic > DG01918  Tyrosine kinase inhibitor > DG01917  Receptor tyrosine kinase inhibitor
* Target-based classification of drugs > Protein kinases > Receptor tyrosine kinases (RTK) > FGFR family > FGFR3 (CD333)

[Cross-references]
* CAS: 2833703-74-3
* PubChem: 522705653
